# References for The Putative Cobalt Transporter (CbtC) Family (TC 9.B.137)

Rodionov, D.A., A.G. Vitreschak, A.A. Mironov, and M.S. Gelfand. (2003). Comparative genomics of the vitamin B12 metabolism and regulation in prokaryotes. J. Biol. Chem. 278: 41148-41159.